Tacrolimus
Bos taurus, Comparative Toxicogenomics Database, MeSH D016559

Tacrolimus binds to protein:
- FKBP1B (PMID 16648664)

Tacrolimus results in increased activity of protein:
- S100B (PMID 10463953)

Interactions in context:
- Tacrolimus promotes the reaction [S100B protein results in increased activity of RELA protein] (PMID 10463953)
